Pathway figure: Significantly Mutated Genes and Regulatory Pathways in SCLC – A Meta-analysis
Paper: Significantly Mutated Genes and Regulatory Pathways in SCLC – A Meta-analysis. Varsha Sundaresan, et al. Cancer Genet. ;216-217:20-28. PMC5677515, F3
Possible Homo sapiens genes, matched automatically to the figure's text: RHOA, FYN, NEK1, SIT1, ROBO2, ROBO1, ROBO3, RHOD, FES, RRAS, RAD1, SEMA7A, PTCH1, ILK, SHH, SMO, BOC, RYK

Caption: Genes mutated with > 2.5% mutation frequency in the Axon guidance pathway (KEGG).
